Pathway figure: Working model of G-Rg1’s functions in protecting the synaptic plasticity and mitigating neuroapoptosis via the Hippo-YAP signaling pathway in the stress model
Paper: Rinsenoside Rg1 and its involvement in Hippo–YAP signaling pathway alleviating symptoms of depressive-like behavior. Linyin Gao, et al. Sci Rep. 2025;15(NA). PMC12032003, F7
Automatic matches of the figure's words to Homo sapiens gene names (unchecked): MST1, LATS2, LATS1, TEAD4, TEAD2, TEAD3, TEAD1

Caption: Working model of G-Rg1’s functions in protecting the synaptic plasticity and mitigating neuroapoptosis via the Hippo-YAP signaling pathway in the stress model. Hippo-YAP signaling pathway is activated in nerve cells of stressed mice. By inhibiting the activation of the Hippo-YAP signaling pathway, G-Rg1 facilitates the translocation of the YAP protein into the nucleus, thereby enhancing synaptic plasticity, reducing cellular apoptosis, and consequently alleviating the stress condition. Created in BioRender.com. https://app.biorender.com/illustrations/65794f3eb2971e95378d3ae4
